Model depicting mitochondrial generation of H2O2 as a key modulator of TCR-mediated signal transduction
Mitochondria-derived Hydrogen Peroxide Selectively Enhances T Cell Receptor-initiated Signal Transduction. Tejpal Gill, et al. J Biol Chem. 2013 Sep 6;288(36):26246-26255. PMC3764828, F5

Model depicting mitochondrial generation of H2O2 as a key modulator of TCR-mediated signal transduction. Mitochondrial translocation to the IS during TCR activation brings mitochondria in proximity to the TCR signaling complex. After TCR engagement, mitochondria produce an H2O2 burst that inhibits phosphatases, thereby enhancing and prolonging protein phosphorylation. Enhanced signaling from these membrane proximal proteins specifically up-regulates second messenger signal transduction through the JNK/cJun pathway. Phosphorylated cJun translocates into the nucleus and activates transcription factors for cytokine and chemokine production. Circles indicate protein phosphorylation (green, tyrosine; blue, threonine/tyrosine; red, serine).

Text mining of the figure suggests these Homo sapiens genes: APC, CD4, LAT, PLCG1, GRB2, LCK, ZAP70
